LldR regulon
Desulfovibrio vulgaris Hildenborough, RegPrecise 3

Biological process: Lactate utilization
Effector: L-lactate
Regulator family: GntR/Others
Regulator locus tag: DVU2785
Regulog: LldR - Desulfovibrionales
Regulator type: Transcription factor
Regulation mode: repressor
Size: 3 genes in 1 operons
Method: comparative genomics reconstruction; positions are relative to the first gene's start codon

Regulated operons:
Operon lldR-lldD-lldX
  Sites: GATTGGTACAACCAATT at -65 (score 5.9); TATTGGTTGGACCAATC at -49 (score 5.8)
  lldR (DVU2785): Lactate-responsive regulator LldR, GntR family
  lldD (DVU2784): L-lactate dehydrogenase, FMN-dependent
  lldX (DVU2783): predicted lactate permease, DUF81 family
